Protocadherin alpha-1 (gene PCDHA1, UniProt Q9Y5I3, HMDBP07878, locus 5q31); also called PCDH-alpha-1

Organism: Homo sapiens
Location: Isoform 2:Secreted (Potential)
General function: Involved in calcium ion binding
Specific function: Potential calcium-dependent cell-adhesion protein. May be involved in the establishment and maintenance of specific neuronal connections in the brain
Domains: Cadherin (PF00028), Cadherin_2 (PF08266)

Associated metabolites
Calcium

Gene Ontology
Component: cell part; membrane; plasma membrane
Function: ion binding; cation binding; metal ion binding; binding; calcium ion binding
Process: cellular process; cell adhesion; cell-cell adhesion; homophilic cell adhesion

References
PMID 15372022, PMID 10380929